Reaction: NADH (MNXM10) + 3-Hydroxy-4-methylanthranilyl-[aryl-carrier protein] (MNXM166177) + O2 (MNXM735438) = 3,5-Dihydroxy-4-methylanthranilyl-[aryl-carrier protein] (MNXM166102) + NAD(+) (MNXM8) + H2O (WATER)
Not balanced or not checked.
Compounds:
- NADH (MNXM10; chebi:57945), C21H27N7O14P2, charge -2, SMILES NC(=O)C1=CN([C@@H]2O[C@H](COP(=O)([O-])OP(=O)([O-])OC[C@H]3O[C@@H](N4C=NC5=C4N=CN=C5N)[C@H](O)[C@@H]3O)[C@@H](O)[C@H]2O)C=CC1
- 3-Hydroxy-4-methylanthranilyl-[aryl-carrier protein] (MNXM166177; keggC:C21375), C8H8NO2S*, charge 0, SMILES [*]SC(=O)C1=C(N)C(O)=C(C)C=C1
- O2 (MNXM735438; chebi:15379), O2, charge 0, SMILES O=O
- 3,5-Dihydroxy-4-methylanthranilyl-[aryl-carrier protein] (MNXM166102; keggC:C21376), C8H8NO3S*, charge 0, SMILES [*]SC(=O)C1=C(N)C(O)=C(C)C(O)=C1
- NAD(+) (MNXM8; chebi:57540), C21H26N7O14P2, charge -1, SMILES NC(=O)C1=CC=C[N+]([C@@H]2O[C@H](COP(=O)([O-])OP(=O)([O-])OC[C@H]3O[C@@H](N4C=NC5=C4N=CN=C5N)[C@H](O)[C@@H]3O)[C@@H](O)[C@H]2O)=C1
- H2O (WATER; mnx:WATER), H2O, charge 0, SMILES [H]O[H]

The same reaction in each source database:
- KEGG: 3-Hydroxy-4-methylanthranilyl-[aryl-carrier protein] + NADH + H+ + Oxygen <=> 3,5-Dihydroxy-4-methylanthranilyl-[aryl-carrier protein] + NAD+ + H2O

Names: 3-hydroxy-4-methylanthranilyl-[aryl-carrier protein],NADH:oxygen oxidoreductase (5-hydroxylating); 3-hydroxy-4-methyl-anthranilyl-[aryl-carrier protein] 5-monooxygenase
EC numbers: 1.14.13.223 (3-hydroxy-4-methyl-anthranilyl-[aryl-carrier protein] 5-monooxygenase)
Source identifiers: KEGG R11424
MetaNetX MNXR114721
